Organism: Homo sapiens

Regulation collected from pathway and interaction resources:
- Signalling regulators without a cited paper, each acts on [this gene product]: TRIM24 [PhosphoPoint]
- MITF (Microphthalmia-associated transcription factor) induces transcription of [this gene product] [ExTRI, PAZAR, TFactS, DoRothEA confidence A; PMID 18281284, 19067971, 1999537]
- AR (Androgen receptor) regulates transcription of [this gene product] [HTRIdb; PMID 20610535]
- FOXP3 (Forkhead box protein P3) regulates transcription of [this gene product] [HTRIdb; PMID 20554955]
- hsa-miR-124-3p targets the mRNA of [this gene product] [miRTarBase; PMID 32815642, 32974168]
- hsa-miR-134-5p targets the mRNA of [this gene product] [miRTarBase; PMID 28043921]
- hsa-miR-186 targets the mRNA of [this gene product] [miRTarBase; PMID 34291859]
- hsa-miR-205-3p targets the mRNA of [this gene product] [ncRDeathDB; PMID 24370341]
- hsa-miR-205-5p targets the mRNA of [this gene product] [ncRDeathDB; PMID 24370341]
- hsa-miR-31 targets the mRNA of [this gene product] [miRTarBase; PMID 22948084]
- hsa-miR-4454 targets the mRNA of [this gene product] [miRTarBase; PMID 34777698]
- hsa-miR-493-5p targets the mRNA of [this gene product] [miRTarBase; PMID 37249278]
- hsa-miR-582-5p targets the mRNA of [this gene product] [miRTarBase; PMID 26384136]
- Binding partners, no direction known: CEP126 [HPRD, SPIKE; PMID 16169070, 17145710]; COPS6 [HPRD, SPIKE; PMID 16169070]; EEF1A1 [HPRD, SPIKE; PMID 16169070]; ERG28 [HPRD, SPIKE; PMID 16169070]; GDF9 [HPRD, SPIKE; PMID 16169070]; LRIF1 [HPRD, SPIKE; PMID 16169070]; MLPH [HINT, HPRD, IntAct, Lit-BM-17, SPIKE; PMID 11980908, 12062444, 12446441, 12897212, 17045265, 25312756, 33961781, 11773082, 11856727, 15059972]; MYO5A [BioGRID, HPRD; PMID 12006666]; MYRIP [HPRD, HuRI; PMID 12590134]; RPH3AL [BioGRID, HINT, HPRD; PMID 14593078, 33961781, 12578829]; SYTL1 [HINT, HPRD, HuRI, InnateDB, IntAct, Lit-BM-17; PMID 11773082, 11980908, 15998322, 33961781, 12590134, 32296183]; SYTL2 [HINT, HPRD, Lit-BM-17; PMID 11773082, 11980908, 33961781, 12590134]; SYTL3 [HINT, HPRD, HuRI, IntAct; PMID 11773082, 33961781, 12590134, 32296183]; SYTL4 [HINT, HPRD, HuRI, IntAct, Lit-BM-17; PMID 11773082, 11865063, 12176990, 33961781, 32296183, 12101244, 12590134, 24700782]; SYTL5 [HINT, HPRD, HuRI; PMID 12051743, 33961781]; UNC13D [HINT, HPRD; PMID 14699162, 16278825, 25312756]; ZBTB16 [HPRD, SPIKE; PMID 16169070]

Intercellular roles and location: extracellular, intracellular, receptor

Target: RAB27A
Identifier: P51159
Protein name: Ras-related protein Rab-27A